C1b-C2b:*-*:C1a+C2c-C1a+C2c; N2a-N1a:*-*:C2c-C2c
KEGG reaction class RC03356 (atom-type changes at the reaction centre, the different atoms and the matched atoms)

Substrate-product pairs:
* 2-Aminobut-2-enoate / 2-Iminobutanoate

Reactions:
* 2-Aminobut-2-enoate <=> 2-Iminobutanoate (R11101)
